# Adenylate_cyclase
Type: protein family
Organism: Homo sapiens
Identifier: SIGNOR-PF92
Members: ADCY6, ADCY3, ADCY9, ADCY5, ADCY8, ADCY7, ADCY2, ADCY1, ADCY4, ADCY10

Curated causal relations that act on it:
- NF1 (Neurofibromin) up-regulates Adenylate_cyclase (protein family) (indirect).
  Evidence (PMID 24431436; Homo sapiens, neuron): Nf1encodes neurofibromin, a protein with multiple functions including ras inactivation (ras gtpase-activating protein or rasgap) and adenylyl cyclase (ac) activation
- GNAL (Guanine nucleotide-binding protein G(olf) subunit alpha) up-regulates the activity of Adenylate_cyclase (protein family) by binding.
  Evidence (PMID 21303898; Homo sapiens, dopaminergic neuron): D1-class dopamine receptors (D1 and D5) activate the G s/olf family of G proteins to stimulate cAMP produc tion by AC and are found exclusively postsynaptically on dopamine-receptive cells, such as GABA-ergic medium spiny neurons (MSNs) in the striatum.
- GNAS (Guanine nucleotide-binding protein G(s) subunit alpha isoforms short) up-regulates the activity of Adenylate_cyclase (protein family) by binding.
  Evidence (PMID 12145344; Homo sapiens): HETEROTRIMERIC G PROTEINS are essential for cell signaling throughout the body. The stimulatory G protein, Gs, couples activation of a host of different transmembrane receptors to adenylyl cyclase stimulation, leading to intracellular generation of cAMP
  Evidence (PMID 17652154; Homo sapiens): Because adenylyl cyclases are directly activated by G(s)alpha and the carboxyl termini of the various Galpha proteins determine their receptor coupling specificity, we proposed a set of chimeric G(s)alpha where the COOH-terminal five amino acids are replaced by those of other Galpha proteins and used these to dissect the potential Galpha linked to a given GPCR
- GNAI1 (Guanine nucleotide-binding protein G(i) subunit alpha-1) down-regulates the activity of Adenylate_cyclase (protein family) by binding.
  Evidence (PMID 15922020; Homo sapiens): Activation of receptors coupled to inhibitory G proteins (Galpha i/o) has opposing consequences for cyclic AMP accumulation and the activity of cyclic AMP-dependent protein kinase, depending on the duration of stimulation. Acute activation inhibits the activity of adenylate cyclase, thereby attenuating cyclic AMP accumulation; in contrast, persistent activation of Galpha i/o-coupled receptors produces a paradoxical enhancement of adenylate cyclase activity, thus increasing cyclic AMP accumulation when the action of the inhibitory receptor is terminated.
- GNAI2 (Guanine nucleotide-binding protein G(i) subunit alpha-2) down-regulates Adenylate_cyclase (protein family) by binding.
  Evidence (PMID 8327893; Homo sapiens): Concentration-dependent inhibition of adenylyl cyclases by purified Gi alpha subunits is described. Activated Gi alpha but not G(o) alpha was effective, and myristoylation of Gi alpha was required
- GNAI3 (Guanine nucleotide-binding protein G(i) subunit alpha-3) down-regulates the activity of Adenylate_cyclase (protein family) by binding.
  Evidence (PMID 19703466; Homo sapiens): Adenylate cyclase is regulated by stimulatory hormones through Gs(alpha s beta gamma) and inhibitory hormones through Gi(alpha i beta gamma)
- GNB5 (Guanine nucleotide-binding protein subunit beta-5) down-regulates the activity of Adenylate_cyclase (protein family) by binding.
  Evidence (PMID 21303898; Homo sapiens, dopaminergic neuron): The D2-class dopamine receptors (D2, D3, and D4) couple to the Gi/o family of G proteins and thus induce inhibition of AC
- CAMK2G (Calcium/calmodulin-dependent protein kinase type II subunit gamma) down-regulates the activity of Adenylate_cyclase (protein family) by phosphorylation at Ser1076 (NVASRMEsTGVMGNI).
  Evidence (PMID 8798667; Homo sapiens, HEK-293 cell): Phosphorylation and inhibition of type III adenylyl cyclase by calmodulin-dependent protein kinase II in vivo.   Site-directed mutagenesis of a CaM kinase II consensus site (Ser-1076 to Ala-1076) in III-AC greatly reduced Ca2+-stimulated phosphorylation and inhibition of III-AC in vivo.